A compound

## Properties
- Formula: C8H10O
- Exact mass: 122.0732
- Mol weight: 122.16

## Reactions
- this compound + NAD+ <=> Acetophenone + NADH + H+ (R05352, EC 1.1.1.311)
- Ethylbenzene + Oxygen + NADH + H+ <=> this compound + NAD+ + H2O (R05425, EC 1.14.12.12)
- this compound + Oxygen + NADH + H+ <=> Acetophenone + NAD+ + 2 H2O (R05426, EC 1.14.12.12)
- Ethylbenzene + H2O + Acceptor <=> this compound + Reduced acceptor (R05745, EC 1.17.99.2)

## Pathways
- Ethylbenzene degradation (map00642)
- Metabolic pathways (map01100)
- Microbial metabolism in diverse environments (map01120)
- Degradation of aromatic compounds (map01220)

This compound is (S)-1-Phenylethanol.
KEGG compound C11348
Also called: (S)-1-Phenethyl alcohol

## Cross-references
- CAS: 1445-91-6
- PubChem: 13523
- ChEBI: 16346
- PDB-CCD: SS1[PDBj]
- J-GLOBAL: J56.778G
